phenanthrene
Rattus norvegicus, Comparative Toxicogenomics Database, MeSH C031181

Phenanthrene results in decreased expression of protein:
- Foxp3, Il10, Tgfb1 (PMID 31456356)
- Gjb1 (PMID 25268939)

Phenanthrene results in decreased expression of mRNA:
- Foxp3, Il10, Tgfb1 (PMID 31456356)

Phenanthrene results in increased activity of protein:
- Cyp1a1, Nqo1 (PMID 16906435)

Phenanthrene results in increased expression of mRNA:
- Il6, Tnf (PMID 31456356)

Phenanthrene results in increased expression of protein:
- Il6, Tnf (PMID 31456356)

Phenanthrene binds to protein:
- Ahr (PMID 3024361)

Phenanthrene analog binds to protein:
- Ar (PMID 6323860)

Interactions in context:
- phenanthrene binds to and results in increased activity of AHR protein (PMID 12850102)
- phenanthrene analog inhibits the reaction [Androgens binds to AR protein] (PMID 6323860)
- phenanthrene analog inhibits the reaction [Metribolone binds to AR protein] (PMID 3695475)
- phenanthrene inhibits the reaction [Metribolone binds to AR protein] (PMID 3695475)

Effects on cell and tissue processes:
- phenanthrene results in increased cellular response to DNA damage stimulus, in Serum (PMID 31456356)
- [phenanthrene results in increased cellular response to DNA damage stimulus] which results in increased abundance of 8-Hydroxy-2'-Deoxyguanosine, in Serum (PMID 31456356)
- phenanthrene results in decreased gap junction channel activity, in Liver, Epithelial Cells, Cell Line (PMID 26023933)
- Resveratrol inhibits the reaction [phenanthrene results in decreased gap junction channel activity], in Liver, Epithelial Cells, Cell Line (PMID 26023933)
- tricyclodecane-9-yl-xanthogenate inhibits the reaction [phenanthrene results in decreased gap junction channel activity], in Liver, Epithelial Cells, Cell Line (PMID 26023933)
- phenanthrene results in increased lipid catabolic process, in Lung (PMID 31456356)
- phenanthrene results in increased lipid catabolic process, in Liver (PMID 31456356)
- [phenanthrene results in increased lipid catabolic process] which results in increased abundance of Malondialdehyde, in Lung (PMID 31456356)
- [phenanthrene results in increased lipid catabolic process] which results in increased abundance of Malondialdehyde, in Liver (PMID 31456356)
- phenanthrene results in increased neutrophil migration, in Lung, Pulmonary Alveoli (PMID 31456356)
- phenanthrene results in increased neutrophil migration, in Lung (PMID 31456356)
- phenanthrene results in increased superoxide dismutase activity, in Lung (PMID 31456356)
- phenanthrene results in increased superoxide dismutase activity, in Liver (PMID 31456356)
- phenanthrene results in increased vacuole organization, in Liver (PMID 31456356)
